DNA repair map: SSA
Atlas of Cancer Signalling Network. Organism: Homo sapiens.

Single strand annealing (SSA) is a process that is initiated when a double strand break is made between two repeated sequences oriented in the same direction. Single stranded regions are created adjacent to the break that extend to the repeated sequences such that the complementary strands can anneal to each other. After annealing is complete, leftover non-homologous flaps of the 3' overhangs are cut away by a set of nucleases, known as Rad1/Rad10, which are brought to the flaps by the Saw1 and Slx4 proteins. New DNA synthesis fills in any gaps, and ligation restores the DNA duplex as two continuous strands. The DNA sequence between the repeats is always lost, as is one of the two repeats. The SSA pathway is considered mutagenic since it results in such deletions of genetic material. PMID:22258607 PMID:22918414 PMID:11571269 PMID:20081207 ======== References ========

Steps:
1. Intact_DNA gene [Nucleus] => SSA_DNA_st1 gene [Nucleus] (catalysed by IR [Nucleus]; http://dnatraffic.ibb.waw.pl/classification/dna_damages For activation by IR; PMID 22258607, 19267553, 18256616)
2. SSA_DNA_st1 gene [Nucleus] => SSA_DNA_st2 gene [Nucleus] (catalysed by MRE11*/NBS*/RAD50 (MRE11 {active}:RAD50:NBS1 {phosphorylated at S343}) [Nucleus], EXO1 [Nucleus])
3. SSA_DNA_st2 gene [Nucleus] => SSA_DNA_st3 gene [Nucleus] (catalysed by RAD52 {active}:RPA2 {phosphorylated}:RPA3:RPA1 [Nucleus])
4. SSA_DNA_st3 gene [Nucleus] => SSA_DNA_st4 gene [Nucleus] (catalysed by MSH2/MSH3/SLX4 (SLX4:MSH3:MSH2) [Nucleus])
5. SSA_DNA_st4 gene [Nucleus] => SSA_DNA_st5 gene [Nucleus] (catalysed by EME1/MUS81/SLX4 (MUS81:EME1:SLX4) [Nucleus], SLX1*/SLX4 (SLX1 {active}:SLX4) [Nucleus], ERCC1/SLX4/XPF (SLX4:XPF:ERCC1 {active}) [Nucleus])
6. SSA_DNA_st5 gene [Nucleus] => SSA_DNA_st6 gene [Nucleus] (catalysed by LIG1 [Nucleus])
7. SSA_DNA_st6 gene [Nucleus] => Repaired_DNA gene [Nucleus] (several steps; reactionType:is.a)
8. Double_strand_breaks_DSB gene [Nucleus] => SSA_DNA_st1 gene [Nucleus] (several steps; reactionType:is.a)
9. RAD52 [Nucleus] + RPA2 {phosphorylated}:RPA1:RPA3 [Nucleus] => RAD52 {active}:RPA2 {phosphorylated}:RPA3:RPA1 [Nucleus] (association)
10. MSH2 [Nucleus] => MSH2 {phosphorylated} [Nucleus] (catalysed by CK2 {phosphorylated} [Nucleus], PKC {phosphorylated} [Nucleus]; PMID 11972333)
11. MSH2 [Nucleus] + MSH3 [Nucleus] => MSH3:MSH2 [Nucleus] (association)
12. SLX4 [Nucleus] + MSH3:MSH2 [Nucleus] => MSH2/MSH3/SLX4 (SLX4:MSH3:MSH2) [Nucleus] (association)
13. MUS81 [Nucleus] + EME1 [Nucleus] + SLX4 [Nucleus] + EME1/MUS81/SLX4 (MUS81:EME1:SLX4) [Nucleus] => EME1/MUS81/SLX4 (MUS81:EME1:SLX4) [Nucleus] (association; PMID 19595721)
14. SLX4 [Nucleus] + SLX1 [Nucleus] => SLX1*/SLX4 (SLX1 {active}:SLX4) [Nucleus] (association)
15. SLX4 [Nucleus] + ERCC1/XPF (ERCC1:XPF) [Nucleus] => ERCC1/SLX4/XPF (SLX4:XPF:ERCC1 {active}) [Nucleus] (association)
16. ERCC1 [Nucleus] + XPF [Nucleus] => ERCC1/XPF (ERCC1:XPF) [Nucleus] (association)

Genes: MSH3, MSH2, ERCC1, ERCC4, RPA2, MRE11, RAD50, RAD52, MUS81, EME1, SLX4, SLX1A, RPA3, RPA1, NBN, CSNK2A1, CSNK2A2, CSNK2B, CSNK2A3, EXO1, LIG1, PRKCA, PRKCB, PRKCE, PRKCG, PRKCZ, PRKCD, PRKCH, PRKCQ, PRKCI